One subsystem of Torres2019 - Contextualized P. pastoris GSMM under glucose growth and various oxygenation levels (BioModels MODEL1910040001), a genome-scale metabolic model of Komagataella pastoris: 5 reactions and 1 gene.

- H2O + 2-Amino-4-hydroxy-6-(erythro-1,2,3-trihydroxypropyl)dihydropteridine triphosphate -> Diphosphate + H+ + Dihydroneopterin monophosphate in the cytosol. Dihydroneopterin triphosphate pyrophosphatase (EC 3.6.1.-), no gene assigned.
- H2O + 5,10-Methenyltetrahydrofolate -> H+ + 5-Formyltetrahydrofolate in the cytosol. aminomethyltransferase (EC 2.1.2.10), no gene assigned.
- H2O + NADP + 10-Formyltetrahydrofolate -> H+ + CO2 + NADPH + Tetrahydrofolate in the cytosol. formyltetrahydrofolate dehydrogenase (EC 1.5.1.6), no gene assigned.
- H2O + NADP + 10-Formyltetrahydrofolate -> H+ + CO2 + NADPH + Tetrahydrofolate in the mitochondria. formyltetrahydrofolate dehydrogenase (EC 1.5.1.6), no gene assigned.
- ATP + 5-Formyltetrahydrofolate -> Phosphate + ADP + 5,10-Methenyltetrahydrofolate in the mitochondria. 5-formethyltetrahydrofolate cyclo-ligase, mitochondrial (EC 6.3.3.2), encoded by COBRAProtein578.

Subsystem: Folate metabolism